References for The Starch-binding Domain-containing Protein, Stbd1 (Stbd1) Family (TC 9.B.207)

Sun, T., H. Yi, C. Yang, P.S. Kishnani, and B. Sun. (2016). Starch Binding Domain-containing Protein 1 Plays a Dominant Role in Glycogen Transport to Lysosomes in Liver. J. Biol. Chem. [Epub: Ahead of Print]